# ALDH3A2
Type: protein
Organism: Homo sapiens
Identifier: P51648
Protein name: Aldehyde dehydrogenase family 3 member A2

Curated causal relations that act on it:
FBXL12 (F-box/LRR-repeat protein 12) destabilizes ALDH3A2 by binding.
  Evidence (PMID 26124079; Mus musculus, placenta): We now show that SCFFBXL12 is an authentic E3 for the ALDH3 family of enzymes. We now show that the ubiquitin-dependent degradation of ALDH3 mediated by FBXL12 (F box and leucine-rich repeat protein 12) is essential for execution of the differentiation program of trophoblast stem cells (TSCs). FBXL12 is present only in eutherian mammals, and its expression is largely restricted to the placenta during mouse embryogenesis. FBXL12 was found to interact specifically with members of the ALDH3 family and to mediate their polyubiquitylation. Finally, coimmunoprecipitation analysis revealed that FBXL12 interacted efficiently only with members of the ALDH3 family (ALDH3A1, ALDH3A2, and ALDH3B1), showing little if any association with those of the ALDH1 family (ALDH1A1, ALDH1A2, and ALDH1A3) (Fig. 2H). Collectively, these results suggested that SCFFBXL12 is an authentic E3 specific for ALDH3 family members.

Cullin 1-RBX1-Skp1 (complex: RBX1, SKP1, CUL1) destabilizes ALDH3A2 by polyubiquitination.
  Evidence (PMID 26124079; Mus musculus, placenta): We now show that SCFFBXL12 is an authentic E3 for the ALDH3 family of enzymes. We now show that the ubiquitin-dependent degradation of ALDH3 mediated by FBXL12 (F box and leucine-rich repeat protein 12) is essential for execution of the differentiation program of trophoblast stem cells (TSCs). FBXL12 is present only in eutherian mammals, and its expression is largely restricted to the placenta during mouse embryogenesis. FBXL12 was found to interact specifically with members of the ALDH3 family and to mediate their polyubiquitylation. Finally, coimmunoprecipitation analysis revealed that FBXL12 interacted efficiently only with members of the ALDH3 family (ALDH3A1, ALDH3A2, and ALDH3B1), showing little if any association with those of the ALDH1 family (ALDH1A1, ALDH1A2, and ALDH1A3) (Fig. 2H). Collectively, these results suggested that SCFFBXL12 is an authentic E3 specific for ALDH3 family members.